Organism: Homo sapiens
Category: Metabolite Pathway / Drug Action

Summary
Buclizine is an antihistamine and antiemetic drug for the treatment of allergy symptoms and prevention of nausea and vomiting. H1-antihistamines interfere with the agonist action of histamine at the H1 receptor and are administered to attenuate inflammatory process in order to treat conditions such as allergic rhinitis, allergic conjunctivitis, and urticaria. H1-antihistamines act on H1 receptors in T-cells to inhibit the immune response, in blood vessels to constrict dilated blood vessels, and in smooth muscles of lungs and intestines to relax those muscles. H1-antihistamines interfere with the agonist action of histamine at the H1 receptor and are administered to attenuate inflammatory process in order to treat conditions such as allergic rhinitis, allergic conjunctivitis, and urticaria. Reducing the activity of the NF-κB immune response transcription factor through the phospholipase C and the phosphatidylinositol (PIP2) signalling pathways also decreases antigen presentation and the expression of pro-inflammatory cytokines, cell adhesion molecules, and chemotactic factors. Furthermore, lowering calcium ion concentration leads to increased mast cell stability which reduces further histamine release. First-generation antihistamines readily cross the blood-brain barrier and cause sedation and other adverse central nervous system (CNS) effects (e.g. nervousness and insomnia). Second-generation antihistamines are more selective for H1-receptors of the peripheral nervous system (PNS) and do not cross the blood-brain barrier. Consequently, these newer drugs elicit fewer adverse drug reactions.

Proteins
Nuclear factor NF-kappa-B p105 subunit (NFKB1, P19838); Inositol 1,4,5-trisphosphate receptor type 1 (ITPR1, Q14643); Protein kinase C alpha type (PRKCA, P17252); Voltage-dependent P/Q-type calcium channel subunit alpha-1A (CACNA1A, O00555); Voltage-dependent L-type calcium channel subunit beta-1 (CACNB1, Q02641); Voltage-dependent calcium channel subunit alpha-2/delta-2 (CACNA2D2, Q9NY47); Histamine H1 receptor (HRH1, P35367); Phospholipase

Genes in the diagram
PRKCB, GNAQ, PLCB1

Compounds and other labels in the diagram
Antigen; Buclizine; Calcium; diacylglycerol; Histamine; Inhibition; Inositol 1,4,5-trisphosphate; Phosphatidylinositol 4,5-bisphosphate; Protein

References
PMID 22035879, PMID 7913608, PMID 2174351, PMID 29126136, PMID 11118617, PMID 10760467, PMID 9628581, PMID 7945203, PMID 7852357, PMID 7500840, PMID 11176968, PMID 10049321, PMID 8898206, PMID 1385409, PMID 1309651, PMID 7916667, PMID 9880589, PMID 10766861

Pathway: Buclizine H1-Antihistamine Immune Response Action Pathway (SMP0175104)